One subsystem of RECON1, a genome-scale metabolic model of Homo sapiens: 9 reactions and 13 genes.

reaction | equation | compartment | EC | gene rule | PMID
Phenylalanine transaminase | 2-Oxoglutarate + L-Phenylalanine ⇌ L-Glutamate + Phenylpyruvate | cytosol | 2.6.1.57, 2.6.1.5, 2.6.1.9, 2.6.1.1 | GOT1 | -
Phenylpyruvate:oxygen oxidoreductase (hydroxylating,decarboxylating) | O2 + Phenylpyruvate → 2-Hydroxyphenylacetate + CO2 | cytosol | 1.13.11.27 | HPD | -
L-Phenylalanine:2-oxoglutarate aminotransferase, mitochondria | 2-Oxoglutarate + L-Phenylalanine ⇌ L-Glutamate + Phenylpyruvate | mitochondria | 2.6.1.57, 2.6.1.5, 2.6.1.9, 2.6.1.1 | TAT or GOT2 | -
L-Phenylalanine carboxy-lyase | H+ + L-Phenylalanine → CO2 + Phenethylamine | cytosol | 4.1.1.53, 4.1.1.28 | DDC | -
Phenethylamine oxidase | H2O + O2 + Phenethylamine → Hydrogen peroxide + Ammonium + Phenylacetaldehyde | cytosol | 1.4.3.4, 1.4.3.22, 1.4.3.21, 1.4.3.6 | AOC2 or MAOB or MAOA or AOC1 or AOC2 | -
Aldehyde dehydrogenase (phenylacetaldehyde, NAD) | H2O + NAD+ + Phenylacetaldehyde → 2 H+ + NADH + Phenylacetic acid | cytosol | 1.2.1.5, 1.2.1.39 | ALDH3B2 or ALDH3B1 or ALDH1A3 or ALDH3A1 | -
Phenylacetate-CoA ligase | ATP + CoA + Phenylacetic acid → AMP + Phenylacetyl-CoA + Diphosphate | cytosol | 6.2.1.30 | - | -
Phenylacetyl-CoA:L-glutamine alpha-N-phenylacetyltransferase | L-Glutamine + Phenylacetyl-CoA → CoA + Alpha-N-Phenylacetyl-L-glutamine | cytosol | 2.3.1.14 | - | -
Aldehyde dehydrogenase (phenylacetaldehyde, NADP) | H2O + NADP+ + Phenylacetaldehyde → 2 H+ + NADPH + Phenylacetic acid | cytosol | 1.2.1.19, 1.2.1.5 | ALDH3B1 or ALDH3B2 or ALDH3A1 or ALDH1A3 | -

Genes: ALDH3B2, ALDH3B1, ALDH1A3, ALDH3A1, AOC2, MAOB, MAOA, AOC1, GOT1, TAT, GOT2, DDC, HPD

Subsystem: Phenylalanine metabolism